MNXR104368: Succinylglutamic semialdehyde dehydrogenase

Reaction: NADH + N-succinyl-L-glutamate + 2 H(+) = N-succinyl-L-glutamate 5-semialdehyde + NAD(+) + H2O
Mass and charge balanced.
Compounds:
- NADH (MNXM10; chebi:57945), C21H27N7O14P2, charge -2, SMILES NC(=O)C1=CN([C@@H]2O[C@H](COP(=O)([O-])OP(=O)([O-])OC[C@H]3O[C@@H](N4C=NC5=C4N=CN=C5N)[C@H](O)[C@@H]3O)[C@@H](O)[C@H]2O)C=CC1
- N-succinyl-L-glutamate (MNXM1757; chebi:58763), C9H10NO7, charge -3, SMILES O=C([O-])CCC(=O)N[C@@H](CCC(=O)[O-])C(=O)[O-]
- H(+) (MNXM1; mnx:PROTON), H, charge 1, SMILES [H+]
- N-succinyl-L-glutamate 5-semialdehyde (MNXM1763; chebi:58520), C9H11NO6, charge -2, SMILES O=CCC[C@H](NC(=O)CCC(=O)[O-])C(=O)[O-]
- NAD(+) (MNXM8; chebi:57540), C21H26N7O14P2, charge -1, SMILES NC(=O)C1=CC=C[N+]([C@@H]2O[C@H](COP(=O)([O-])OP(=O)([O-])OC[C@H]3O[C@@H](N4C=NC5=C4N=CN=C5N)[C@H](O)[C@@H]3O)[C@@H](O)[C@H]2O)=C1
- H2O (WATER; mnx:WATER), H2O, charge 0, SMILES [H]O[H]
EC numbers: 1.2.1.-; 1.2.1.71 (succinylglutamate-semialdehyde dehydrogenase)

The same reaction in each source database:
- BiGG SGSAD (Succinylglutamic semialdehyde dehydrogenase): 2 H+ + Nicotinamide adenine dinucleotide - reduced + N2-Succinyl-L-glutamate = H2O H2O + Nicotinamide adenine dinucleotide + N2-Succinyl-L-glutamate 5-semialdehyde
- KEGG R05049 (N-succinyl-L-glutamate 5-semialdehyde:NAD+ oxidoreductase): N-Succinyl-L-glutamate 5-semialdehyde + NAD+ + H2O <=> N-Succinyl-L-glutamate + NADH + H+
- MetaCyc SUCCGLUALDDEHYD-RXN: N2-succinyl-L-glutamate 5-semialdehyde + NAD+ + H2O => N2-succinylglutamate + NADH + 2 H+
- Rhea 10812: N-succinyl-L-glutamate 5-semialdehyde + NAD(+) + H2O = N-succinyl-L-glutamate + NADH + 2 H(+)
- ModelSEED rxn03422 (N-succinyl-L-glutamate 5-semialdehyde:NAD+ oxidoreductase; AruD; AstD; N-succinylglutamate 5-semialdehyde dehydrogenase; R05049; SGSD; Succinylglutamic semialdehyde dehydrogenase; succinylglutamate-semialdehyde dehydrogenase; succinylglutamic semialdehyde dehydrogenase): H2O + NAD + N-Succinyl-L-glutamate 5-semialdehyde = NADH + 2 H+ + N-Succinyl-L-glutamate
- ModelSEED rxn32844 (N-succinyl-L-glutamate 5-semialdehyde:NAD+ oxidoreductase; AruD; AstD; N-succinylglutamate 5-semialdehyde dehydrogenase; SGSD; Succinylglutamic semialdehyde dehydrogenase; rxn1545_g; succinylglutamate-semialdehyde dehydrogenase; succinylglutamic semialdehyde dehydrogenase): H2O + NAD + N-Succinyl-L-glutamate 5-semialdehyde = NADH + 2 H+ + N-Succinyl-L-glutamate
- VMH SGSAD: Water + Nicotinamide adenine dinucleotide + N2-Succinyl-L-glutamate 5-semialdehyde => 2 h + Nicotinamide adenine dinucleotide - reduced + N2-Succinyl-L-glutamate
